Organism: Acinetobacter baylyi (strain ATCC 33305 / BD413 / ADP1)

Member: Alkane 1-monooxygenase, gene alkB (ACIAD1411), UniProt O31250, EC 1.14.15.3
  octane + 2 reduced [rubredoxin] + O2 + 2 H(+) = 2 oxidized [rubredoxin] + octan-1-ol + H2O [RHEA:19341]
  Cofactors: Fe(3+)
  Location: Cell inner membrane; Multi-pass membrane protein
  Function: Catalyzes the hydroxylation of n-alkanes in the presence of a NADH-rubredoxin reductase and rubredoxin. It preferably hydroxylases long-chain-length alkanes with at least 12 carbon atoms.
Member: HTH-type transcriptional regulator AlkR, gene alkR (ACIAD1410), UniProt O31249
  Function: This protein activates the expression of the alkane 1-monooxygenase AlkM.
Member: Probable FAD-binding monooxygenase AlmA, gene almA (ACIAD3192), UniProt Q6F7T9, EC 1.14.13.-
  Cofactors: FAD
  Location: Cell membrane; Single-pass membrane protein
  Function: Is able to catalyze the degradation of n-alkanes with C chain lengths of 32 and 36. Probably allows Acinetobacter baylyi strain ADP1 to grow on the long-chain n-alkane dotriacontane (C32H66) as a sole carbon source.
  Evidence for the pathway: experimental (PMID:17400787)
Member: Rubredoxin, gene rubA (ACIAD1066), UniProt P42453
  Cofactors: Fe(3+)
  Location: Cytoplasm
  Function: Involved in the hydrocarbon hydroxylating system, which transfers electrons from NADH to rubredoxin reductase and then through rubredoxin to alkane 1 monooxygenase.
Member: Rubredoxin-NAD(+) reductase, gene rubB (ACIAD1065), UniProt P42454, EC 1.18.1.1
  2 reduced [rubredoxin] + NAD(+) + H(+) = 2 oxidized [rubredoxin] + NADH [RHEA:18597]
  Cofactors: FAD
  Location: Cytoplasm

Pathway: alkane degradation (hydrocarbon metabolism) in Acinetobacter baylyi (strain ATCC 33305 / BD413 / ADP1).
